S-adenosyl-L-methionine biosynthesis in Bacillus cytotoxicus (strain DSM 22905 / CIP 110041 / 391-98 / NVH 391-98)

Class: Amino-acid biosynthesis

Sub-pathway: S-adenosyl-L-methionine from L-methionine
Step 1 of 1: S-adenosylmethionine synthase, gene metK (Bcer98_3437), UniProt A7GU40, EC 2.5.1.6
  L-methionine + ATP + H2O = S-adenosyl-L-methionine + phosphate + diphosphate [RHEA:21080]
  Cofactors: Mg(2+), K(+)
  Location: Cytoplasm
  Function: Catalyzes the formation of S-adenosylmethionine (AdoMet) from methionine and ATP. The overall synthetic reaction is composed of two sequential steps, AdoMet formation and the subsequent tripolyphosphate hydrolysis which occurs prior to release of AdoMet from the enzyme.
  Evidence for the pathway: by sequence model
